A pathway curated in 798 organisms.

Sub-pathway: N(1)-(5-phospho-D-ribosyl)glycinamide from 5-phospho-alpha-D-ribose 1-diphosphate
Step 1 of 2:
- Amidophosphoribosyltransferase (EC 2.4.2.14), 36 proteins: 5-phospho-beta-D-ribosylamine + L-glutamate + diphosphate = 5-phospho-alpha-D-ribose 1-diphosphate + L-glutamine + H2O
- Amidophosphoribosyltransferase, chloroplastic (EC 2.4.2.14), 2 proteins: 5-phospho-beta-D-ribosylamine + L-glutamate + diphosphate = 5-phospho-alpha-D-ribose 1-diphosphate + L-glutamine + H2O
- Amidophosphoribosyltransferase 1, chloroplastic (EC 2.4.2.14), 1 protein: 5-phospho-beta-D-ribosylamine + L-glutamate + diphosphate = 5-phospho-alpha-D-ribose 1-diphosphate + L-glutamine + H2O
- Amidophosphoribosyltransferase 2, chloroplastic (EC 2.4.2.14), 1 protein: 5-phospho-beta-D-ribosylamine + L-glutamate + diphosphate = 5-phospho-alpha-D-ribose 1-diphosphate + L-glutamine + H2O
- Amidophosphoribosyltransferase 3, chloroplastic (EC 2.4.2.14), 1 protein: 5-phospho-beta-D-ribosylamine + L-glutamate + diphosphate = 5-phospho-alpha-D-ribose 1-diphosphate + L-glutamine + H2O
- Phosphoribosylpyrophosphate amidotransferase FrzK (EC 2.4.2.14), 1 protein: 5-phospho-beta-D-ribosylamine + L-glutamate + diphosphate = 5-phospho-alpha-D-ribose 1-diphosphate + L-glutamine + H2O
Step 2 of 2:
- Phosphoribosylamine--glycine ligase (EC 6.3.4.13), 104 proteins: 5-phospho-beta-D-ribosylamine + glycine + ATP = N(1)-(5-phospho-beta-D-ribosyl)glycinamide + ADP + phosphate + H(+)
- Trifunctional purine biosynthetic protein adenosine-3 (EC 6.3.4.13, 6.3.3.1, 2.1.2.2), 7 proteins: 5-phospho-beta-D-ribosylamine + glycine + ATP = N(1)-(5-phospho-beta-D-ribosyl)glycinamide + ADP + phosphate + H(+); 2-formamido-N(1)-(5-O-phospho-beta-D-ribosyl)acetamidine + ATP = 5-amino-1-(5-phospho-beta-D-ribosyl)imidazole + ADP + phosphate + H(+); N(1)-(5-phospho-beta-D-ribosyl)glycinamide + (6R)-10-formyltetrahydrofolate = N(2)-formyl-N(1)-(5-phospho-beta-D-ribosyl)glycinamide + (6S)-5,6,7,8-tetrahydrofolate + H(+)
- Bifunctional purine biosynthetic protein ADE1 (EC 6.3.4.13, 6.3.3.1), 2 proteins: 5-phospho-beta-D-ribosylamine + glycine + ATP = N(1)-(5-phospho-beta-D-ribosyl)glycinamide + ADP + phosphate + H(+); 2-formamido-N(1)-(5-O-phospho-beta-D-ribosyl)acetamidine + ATP = 5-amino-1-(5-phospho-beta-D-ribosyl)imidazole + ADP + phosphate + H(+)
- Bifunctional purine biosynthetic protein ADE5,7 (EC 6.3.4.13, 6.3.3.1), 2 proteins: 5-phospho-beta-D-ribosylamine + glycine + ATP = N(1)-(5-phospho-beta-D-ribosyl)glycinamide + ADP + phosphate + H(+); 2-formamido-N(1)-(5-O-phospho-beta-D-ribosyl)acetamidine + ATP = 5-amino-1-(5-phospho-beta-D-ribosyl)imidazole + ADP + phosphate + H(+)
- Phosphoribosylamine--glycine ligase, chloroplastic (EC 6.3.4.13), 1 protein: 5-phospho-beta-D-ribosylamine + glycine + ATP = N(1)-(5-phospho-beta-D-ribosyl)glycinamide + ADP + phosphate + H(+)
- Bifunctional purine biosynthetic protein purD (EC 6.3.4.13, 6.3.3.1), 1 protein: 5-phospho-beta-D-ribosylamine + glycine + ATP = N(1)-(5-phospho-beta-D-ribosyl)glycinamide + ADP + phosphate + H(+); 2-formamido-N(1)-(5-O-phospho-beta-D-ribosyl)acetamidine + ATP = 5-amino-1-(5-phospho-beta-D-ribosyl)imidazole + ADP + phosphate + H(+)
- Bifunctional purine biosynthetic protein PUR2,5 (EC 6.3.4.13, 6.3.3.1), 1 protein: 2-formamido-N(1)-(5-O-phospho-beta-D-ribosyl)acetamidine + ATP = 5-amino-1-(5-phospho-beta-D-ribosyl)imidazole + ADP + phosphate + H(+); 5-phospho-beta-D-ribosylamine + glycine + ATP = N(1)-(5-phospho-beta-D-ribosyl)glycinamide + ADP + phosphate + H(+)

Sub-pathway: N(2)-formyl-N(1)-(5-phospho-D-ribosyl)glycinamide from N(1)-(5-phospho-D-ribosyl)glycinamide (10-formyl THF route)
Step 1 of 1:
- Phosphoribosylglycinamide formyltransferase (EC 2.1.2.2), 16 proteins: N(1)-(5-phospho-beta-D-ribosyl)glycinamide + (6R)-10-formyltetrahydrofolate = N(2)-formyl-N(1)-(5-phospho-beta-D-ribosyl)glycinamide + (6S)-5,6,7,8-tetrahydrofolate + H(+)
- Trifunctional purine biosynthetic protein adenosine-3 (EC 6.3.4.13, 6.3.3.1, 2.1.2.2), 7 proteins: 5-phospho-beta-D-ribosylamine + glycine + ATP = N(1)-(5-phospho-beta-D-ribosyl)glycinamide + ADP + phosphate + H(+); 2-formamido-N(1)-(5-O-phospho-beta-D-ribosyl)acetamidine + ATP = 5-amino-1-(5-phospho-beta-D-ribosyl)imidazole + ADP + phosphate + H(+); N(1)-(5-phospho-beta-D-ribosyl)glycinamide + (6R)-10-formyltetrahydrofolate = N(2)-formyl-N(1)-(5-phospho-beta-D-ribosyl)glycinamide + (6S)-5,6,7,8-tetrahydrofolate + H(+)
- Phosphoribosylglycinamide formyltransferase, chloroplastic (EC 2.1.2.2), 3 proteins: N(1)-(5-phospho-beta-D-ribosyl)glycinamide + (6R)-10-formyltetrahydrofolate = N(2)-formyl-N(1)-(5-phospho-beta-D-ribosyl)glycinamide + (6S)-5,6,7,8-tetrahydrofolate + H(+)

Sub-pathway: N(2)-formyl-N(1)-(5-phospho-D-ribosyl)glycinamide from N(1)-(5-phospho-D-ribosyl)glycinamide (formate route)
Step 1 of 1:
- Formate-dependent phosphoribosylglycinamide formyltransferase (EC 6.3.1.21), 225 proteins: N(1)-(5-phospho-beta-D-ribosyl)glycinamide + formate + ATP = N(2)-formyl-N(1)-(5-phospho-beta-D-ribosyl)glycinamide + ADP + phosphate + H(+)

Sub-pathway: 5-amino-1-(5-phospho-D-ribosyl)imidazole from N(2)-formyl-N(1)-(5-phospho-D-ribosyl)glycinamide
Step 1 of 2:
- Phosphoribosylformylglycinamidine synthase subunit PurL (EC 6.3.5.3), 279 proteins: N(2)-formyl-N(1)-(5-phospho-beta-D-ribosyl)glycinamide + L-glutamine + ATP + H2O = 2-formamido-N(1)-(5-O-phospho-beta-D-ribosyl)acetamidine + L-glutamate + ADP + phosphate + H(+)
- Phosphoribosylformylglycinamidine synthase subunit PurQ (EC 6.3.5.3, 3.5.1.2), 180 proteins: N(2)-formyl-N(1)-(5-phospho-beta-D-ribosyl)glycinamide + L-glutamine + ATP + H2O = 2-formamido-N(1)-(5-O-phospho-beta-D-ribosyl)acetamidine + L-glutamate + ADP + phosphate + H(+); L-glutamine + H2O = L-glutamate + NH4(+)
- Phosphoribosylformylglycinamidine synthase (EC 6.3.5.3), 63 proteins: N(2)-formyl-N(1)-(5-phospho-beta-D-ribosyl)glycinamide + L-glutamine + ATP + H2O = 2-formamido-N(1)-(5-O-phospho-beta-D-ribosyl)acetamidine + L-glutamate + ADP + phosphate + H(+)
- Phosphoribosylformylglycinamidine synthase subunit PurS (EC 6.3.5.3), 7 proteins: N(2)-formyl-N(1)-(5-phospho-beta-D-ribosyl)glycinamide + L-glutamine + ATP + H2O = 2-formamido-N(1)-(5-O-phospho-beta-D-ribosyl)acetamidine + L-glutamate + ADP + phosphate + H(+)
- Probable phosphoribosylformylglycinamidine synthase, chloroplastic/mitochondrial (EC 6.3.5.3), 1 protein: N(2)-formyl-N(1)-(5-phospho-beta-D-ribosyl)glycinamide + L-glutamine + ATP + H2O = 2-formamido-N(1)-(5-O-phospho-beta-D-ribosyl)acetamidine + L-glutamate + ADP + phosphate + H(+)
- Probable phosphoribosylformylglycinamidine synthase (EC 6.3.5.3), 1 protein: N(2)-formyl-N(1)-(5-phospho-beta-D-ribosyl)glycinamide + L-glutamine + ATP + H2O = 2-formamido-N(1)-(5-O-phospho-beta-D-ribosyl)acetamidine + L-glutamate + ADP + phosphate + H(+)
Step 2 of 2:
- Phosphoribosylformylglycinamidine cyclo-ligase (EC 6.3.3.1), 473 proteins: 2-formamido-N(1)-(5-O-phospho-beta-D-ribosyl)acetamidine + ATP = 5-amino-1-(5-phospho-beta-D-ribosyl)imidazole + ADP + phosphate + H(+)
- Trifunctional purine biosynthetic protein adenosine-3 (EC 6.3.4.13, 6.3.3.1, 2.1.2.2), 7 proteins: 5-phospho-beta-D-ribosylamine + glycine + ATP = N(1)-(5-phospho-beta-D-ribosyl)glycinamide + ADP + phosphate + H(+); 2-formamido-N(1)-(5-O-phospho-beta-D-ribosyl)acetamidine + ATP = 5-amino-1-(5-phospho-beta-D-ribosyl)imidazole + ADP + phosphate + H(+); N(1)-(5-phospho-beta-D-ribosyl)glycinamide + (6R)-10-formyltetrahydrofolate = N(2)-formyl-N(1)-(5-phospho-beta-D-ribosyl)glycinamide + (6S)-5,6,7,8-tetrahydrofolate + H(+)
- Bifunctional purine biosynthetic protein ADE1 (EC 6.3.4.13, 6.3.3.1), 2 proteins: 5-phospho-beta-D-ribosylamine + glycine + ATP = N(1)-(5-phospho-beta-D-ribosyl)glycinamide + ADP + phosphate + H(+); 2-formamido-N(1)-(5-O-phospho-beta-D-ribosyl)acetamidine + ATP = 5-amino-1-(5-phospho-beta-D-ribosyl)imidazole + ADP + phosphate + H(+)
- Bifunctional purine biosynthetic protein ADE5,7 (EC 6.3.4.13, 6.3.3.1), 2 proteins: 5-phospho-beta-D-ribosylamine + glycine + ATP = N(1)-(5-phospho-beta-D-ribosyl)glycinamide + ADP + phosphate + H(+); 2-formamido-N(1)-(5-O-phospho-beta-D-ribosyl)acetamidine + ATP = 5-amino-1-(5-phospho-beta-D-ribosyl)imidazole + ADP + phosphate + H(+)
- Phosphoribosylformylglycinamidine cyclo-ligase, chloroplastic (EC 6.3.3.1), 1 protein: 2-formamido-N(1)-(5-O-phospho-beta-D-ribosyl)acetamidine + ATP = 5-amino-1-(5-phospho-beta-D-ribosyl)imidazole + ADP + phosphate + H(+)
- Bifunctional purine biosynthetic protein purD (EC 6.3.4.13, 6.3.3.1), 1 protein: 5-phospho-beta-D-ribosylamine + glycine + ATP = N(1)-(5-phospho-beta-D-ribosyl)glycinamide + ADP + phosphate + H(+); 2-formamido-N(1)-(5-O-phospho-beta-D-ribosyl)acetamidine + ATP = 5-amino-1-(5-phospho-beta-D-ribosyl)imidazole + ADP + phosphate + H(+)
- Bifunctional purine biosynthetic protein PUR2,5 (EC 6.3.4.13, 6.3.3.1), 1 protein: 2-formamido-N(1)-(5-O-phospho-beta-D-ribosyl)acetamidine + ATP = 5-amino-1-(5-phospho-beta-D-ribosyl)imidazole + ADP + phosphate + H(+); 5-phospho-beta-D-ribosylamine + glycine + ATP = N(1)-(5-phospho-beta-D-ribosyl)glycinamide + ADP + phosphate + H(+)
- Phosphoribosylformylglycinamidine cyclo-ligase, chloroplastic/mitochondrial (EC 6.3.3.1), 1 protein: 2-formamido-N(1)-(5-O-phospho-beta-D-ribosyl)acetamidine + ATP = 5-amino-1-(5-phospho-beta-D-ribosyl)imidazole + ADP + phosphate + H(+)
- Putative phosphoribosylformylglycinamidine cyclo-ligase (EC 6.3.3.1), 1 protein: 2-formamido-N(1)-(5-O-phospho-beta-D-ribosyl)acetamidine + ATP = 5-amino-1-(5-phospho-beta-D-ribosyl)imidazole + ADP + phosphate + H(+)

Sub-pathway: 5-amino-1-(5-phospho-D-ribosyl)imidazole-4-carboxylate from 5-amino-1-(5-phospho-D-ribosyl)imidazole (N5-CAIR route)
Step 1 of 2:
- N5-carboxyaminoimidazole ribonucleotide synthase (EC 6.3.4.18), 29 proteins: 5-amino-1-(5-phospho-beta-D-ribosyl)imidazole + hydrogencarbonate + ATP = 5-carboxyamino-1-(5-phospho-D-ribosyl)imidazole + ADP + phosphate + 2 H(+)
Step 2 of 2:
- N5-carboxyaminoimidazole ribonucleotide mutase (EC 5.4.99.18), 23 proteins: 5-carboxyamino-1-(5-phospho-D-ribosyl)imidazole + H(+) = 5-amino-1-(5-phospho-D-ribosyl)imidazole-4-carboxylate
- Probable N5-carboxyaminoimidazole ribonucleotide mutase (EC 5.4.99.18), 2 proteins: 5-carboxyamino-1-(5-phospho-D-ribosyl)imidazole + H(+) = 5-amino-1-(5-phospho-D-ribosyl)imidazole-4-carboxylate

Sub-pathway: 5-amino-1-(5-phospho-D-ribosyl)imidazole-4-carboxylate from 5-amino-1-(5-phospho-D-ribosyl)imidazole (carboxylase route)
Step 1 of 1:
- Phosphoribosylaminoimidazole carboxylase (EC 4.1.1.21), 11 proteins: 5-amino-1-(5-phospho-D-ribosyl)imidazole-4-carboxylate + H(+) = 5-amino-1-(5-phospho-beta-D-ribosyl)imidazole + CO2
- Bifunctional phosphoribosylaminoimidazole carboxylase/phosphoribosylaminoimidazole succinocarboxamide synthetase (EC 4.1.1.21, 6.3.2.6), 4 proteins: 5-amino-1-(5-phospho-D-ribosyl)imidazole-4-carboxylate + L-aspartate + ATP = (2S)-2-[5-amino-1-(5-phospho-beta-D-ribosyl)imidazole-4-carboxamido]succinate + ADP + phosphate + 2 H(+); 5-amino-1-(5-phospho-D-ribosyl)imidazole-4-carboxylate + H(+) = 5-amino-1-(5-phospho-beta-D-ribosyl)imidazole + CO2
- Multifunctional protein ADE2 (EC 6.3.2.6, 4.1.1.21), 1 protein: 5-amino-1-(5-phospho-D-ribosyl)imidazole-4-carboxylate + L-aspartate + ATP = (2S)-2-[5-amino-1-(5-phospho-beta-D-ribosyl)imidazole-4-carboxamido]succinate + ADP + phosphate + 2 H(+); 5-amino-1-(5-phospho-D-ribosyl)imidazole-4-carboxylate + H(+) = 5-amino-1-(5-phospho-beta-D-ribosyl)imidazole + CO2
- Bifunctional purine synthesis protein purC/E (EC 6.3.2.6, 4.1.1.21), 1 protein: 5-amino-1-(5-phospho-D-ribosyl)imidazole-4-carboxylate + L-aspartate + ATP = (2S)-2-[5-amino-1-(5-phospho-beta-D-ribosyl)imidazole-4-carboxamido]succinate + ADP + phosphate + 2 H(+); 5-amino-1-(5-phospho-D-ribosyl)imidazole-4-carboxylate + H(+) = 5-amino-1-(5-phospho-beta-D-ribosyl)imidazole + CO2
- Bifunctional phosphoribosylaminoimidazole carboxylase/phosphoribosylaminoimidazole succinocarboxamide synthetase (EC 6.3.2.6, 4.1.1.21), 1 protein: 5-amino-1-(5-phospho-D-ribosyl)imidazole-4-carboxylate + L-aspartate + ATP = (2S)-2-[5-amino-1-(5-phospho-beta-D-ribosyl)imidazole-4-carboxamido]succinate + ADP + phosphate + 2 H(+); 5-amino-1-(5-phospho-D-ribosyl)imidazole-4-carboxylate + H(+) = 5-amino-1-(5-phospho-beta-D-ribosyl)imidazole + CO2
- Phosphoribosylaminoimidazole carboxylase, chloroplastic (EC 4.1.1.21), 1 protein: 5-amino-1-(5-phospho-D-ribosyl)imidazole-4-carboxylate + H(+) = 5-amino-1-(5-phospho-beta-D-ribosyl)imidazole + CO2
- Probable multifunctional protein ADE2 (EC 6.3.2.6, 4.1.1.21), 1 protein: 5-amino-1-(5-phospho-D-ribosyl)imidazole-4-carboxylate + L-aspartate + ATP = (2S)-2-[5-amino-1-(5-phospho-beta-D-ribosyl)imidazole-4-carboxamido]succinate + ADP + phosphate + 2 H(+); 5-amino-1-(5-phospho-D-ribosyl)imidazole-4-carboxylate + H(+) = 5-amino-1-(5-phospho-beta-D-ribosyl)imidazole + CO2

Sub-pathway: 5-amino-1-(5-phospho-D-ribosyl)imidazole-4-carboxamide from 5-amino-1-(5-phospho-D-ribosyl)imidazole-4-carboxylate
Step 1 of 2:
- Phosphoribosylaminoimidazole-succinocarboxamide synthase (EC 6.3.2.6), 521 proteins: 5-amino-1-(5-phospho-D-ribosyl)imidazole-4-carboxylate + L-aspartate + ATP = (2S)-2-[5-amino-1-(5-phospho-beta-D-ribosyl)imidazole-4-carboxamido]succinate + ADP + phosphate + 2 H(+)
- Bifunctional phosphoribosylaminoimidazole carboxylase/phosphoribosylaminoimidazole succinocarboxamide synthetase (EC 4.1.1.21, 6.3.2.6), 4 proteins: 5-amino-1-(5-phospho-D-ribosyl)imidazole-4-carboxylate + L-aspartate + ATP = (2S)-2-[5-amino-1-(5-phospho-beta-D-ribosyl)imidazole-4-carboxamido]succinate + ADP + phosphate + 2 H(+); 5-amino-1-(5-phospho-D-ribosyl)imidazole-4-carboxylate + H(+) = 5-amino-1-(5-phospho-beta-D-ribosyl)imidazole + CO2
- Phosphoribosylaminoimidazole-succinocarboxamide synthase 1 (EC 6.3.2.6), 3 proteins: 5-amino-1-(5-phospho-D-ribosyl)imidazole-4-carboxylate + L-aspartate + ATP = (2S)-2-[5-amino-1-(5-phospho-beta-D-ribosyl)imidazole-4-carboxamido]succinate + ADP + phosphate + 2 H(+)
- Putative phosphoribosylaminoimidazole-succinocarboxamide synthase 2 (EC 6.3.2.6), 3 proteins: 5-amino-1-(5-phospho-D-ribosyl)imidazole-4-carboxylate + L-aspartate + ATP = (2S)-2-[5-amino-1-(5-phospho-beta-D-ribosyl)imidazole-4-carboxamido]succinate + ADP + phosphate + 2 H(+)
- Phosphoribosylaminoimidazole-succinocarboxamide synthase, chloroplastic (EC 6.3.2.6), 2 proteins: 5-amino-1-(5-phospho-D-ribosyl)imidazole-4-carboxylate + L-aspartate + ATP = (2S)-2-[5-amino-1-(5-phospho-beta-D-ribosyl)imidazole-4-carboxamido]succinate + ADP + phosphate + 2 H(+)
- Putative phosphoribosylaminoimidazole-succinocarboxamide synthase (EC 6.3.2.6), 2 proteins: 5-amino-1-(5-phospho-D-ribosyl)imidazole-4-carboxylate + L-aspartate + ATP = (2S)-2-[5-amino-1-(5-phospho-beta-D-ribosyl)imidazole-4-carboxamido]succinate + ADP + phosphate + 2 H(+)
- Multifunctional protein ADE2 (EC 6.3.2.6, 4.1.1.21), 1 protein: 5-amino-1-(5-phospho-D-ribosyl)imidazole-4-carboxylate + L-aspartate + ATP = (2S)-2-[5-amino-1-(5-phospho-beta-D-ribosyl)imidazole-4-carboxamido]succinate + ADP + phosphate + 2 H(+); 5-amino-1-(5-phospho-D-ribosyl)imidazole-4-carboxylate + H(+) = 5-amino-1-(5-phospho-beta-D-ribosyl)imidazole + CO2
- Bifunctional purine synthesis protein purC/E (EC 6.3.2.6, 4.1.1.21), 1 protein: 5-amino-1-(5-phospho-D-ribosyl)imidazole-4-carboxylate + L-aspartate + ATP = (2S)-2-[5-amino-1-(5-phospho-beta-D-ribosyl)imidazole-4-carboxamido]succinate + ADP + phosphate + 2 H(+); 5-amino-1-(5-phospho-D-ribosyl)imidazole-4-carboxylate + H(+) = 5-amino-1-(5-phospho-beta-D-ribosyl)imidazole + CO2
- Bifunctional phosphoribosylaminoimidazole carboxylase/phosphoribosylaminoimidazole succinocarboxamide synthetase (EC 6.3.2.6, 4.1.1.21), 1 protein: 5-amino-1-(5-phospho-D-ribosyl)imidazole-4-carboxylate + L-aspartate + ATP = (2S)-2-[5-amino-1-(5-phospho-beta-D-ribosyl)imidazole-4-carboxamido]succinate + ADP + phosphate + 2 H(+); 5-amino-1-(5-phospho-D-ribosyl)imidazole-4-carboxylate + H(+) = 5-amino-1-(5-phospho-beta-D-ribosyl)imidazole + CO2
- Probable multifunctional protein ADE2 (EC 6.3.2.6, 4.1.1.21), 1 protein: 5-amino-1-(5-phospho-D-ribosyl)imidazole-4-carboxylate + L-aspartate + ATP = (2S)-2-[5-amino-1-(5-phospho-beta-D-ribosyl)imidazole-4-carboxamido]succinate + ADP + phosphate + 2 H(+); 5-amino-1-(5-phospho-D-ribosyl)imidazole-4-carboxylate + H(+) = 5-amino-1-(5-phospho-beta-D-ribosyl)imidazole + CO2
- Phosphoribosylaminoimidazole-succinocarboxamide synthase A (EC 6.3.2.6), 1 protein: 5-amino-1-(5-phospho-D-ribosyl)imidazole-4-carboxylate + L-aspartate + ATP = (2S)-2-[5-amino-1-(5-phospho-beta-D-ribosyl)imidazole-4-carboxamido]succinate + ADP + phosphate + 2 H(+)
- Putative phosphoribosylaminoimidazole-succinocarboxamide synthase B (EC 6.3.2.6), 1 protein: 5-amino-1-(5-phospho-D-ribosyl)imidazole-4-carboxylate + L-aspartate + ATP = (2S)-2-[5-amino-1-(5-phospho-beta-D-ribosyl)imidazole-4-carboxamido]succinate + ADP + phosphate + 2 H(+)
Step 2 of 2:
- Adenylosuccinate lyase (EC 4.3.2.2), 47 proteins: N(6)-(1,2-dicarboxyethyl)-AMP = fumarate + AMP; (2S)-2-[5-amino-1-(5-phospho-beta-D-ribosyl)imidazole-4-carboxamido]succinate = 5-amino-1-(5-phospho-beta-D-ribosyl)imidazole-4-carboxamide + fumarate

Sub-pathway: 5-formamido-1-(5-phospho-D-ribosyl)imidazole-4-carboxamide from 5-amino-1-(5-phospho-D-ribosyl)imidazole-4-carboxamide (10-formyl THF route)
Step 1 of 1:
- Bifunctional purine biosynthesis protein PurH (EC 2.1.2.3, 3.5.4.10), 461 proteins: (6R)-10-formyltetrahydrofolate + 5-amino-1-(5-phospho-beta-D-ribosyl)imidazole-4-carboxamide = 5-formamido-1-(5-phospho-D-ribosyl)imidazole-4-carboxamide + (6S)-5,6,7,8-tetrahydrofolate; IMP + H2O = 5-formamido-1-(5-phospho-D-ribosyl)imidazole-4-carboxamide
- Bifunctional purine biosynthesis protein ATIC (EC 2.1.2.3, 3.5.4.10), 6 proteins: (6R)-10-formyltetrahydrofolate + 5-amino-1-(5-phospho-beta-D-ribosyl)imidazole-4-carboxamide = 5-formamido-1-(5-phospho-D-ribosyl)imidazole-4-carboxamide + (6S)-5,6,7,8-tetrahydrofolate; 10-formyldihydrofolate + 5-amino-1-(5-phospho-beta-D-ribosyl)imidazole-4-carboxamide = 5-formamido-1-(5-phospho-D-ribosyl)imidazole-4-carboxamide + 7,8-dihydrofolate; IMP + H2O = 5-formamido-1-(5-phospho-D-ribosyl)imidazole-4-carboxamide
- Bifunctional purine biosynthesis protein ADE16 (EC 2.1.2.3, 3.5.4.10), 2 proteins: (6R)-10-formyltetrahydrofolate + 5-amino-1-(5-phospho-beta-D-ribosyl)imidazole-4-carboxamide = 5-formamido-1-(5-phospho-D-ribosyl)imidazole-4-carboxamide + (6S)-5,6,7,8-tetrahydrofolate; IMP + H2O = 5-formamido-1-(5-phospho-D-ribosyl)imidazole-4-carboxamide
- Bifunctional purine biosynthesis protein purH (EC 2.1.2.3, 3.5.4.10), 1 protein: (6R)-10-formyltetrahydrofolate + 5-amino-1-(5-phospho-beta-D-ribosyl)imidazole-4-carboxamide = 5-formamido-1-(5-phospho-D-ribosyl)imidazole-4-carboxamide + (6S)-5,6,7,8-tetrahydrofolate; IMP + H2O = 5-formamido-1-(5-phospho-D-ribosyl)imidazole-4-carboxamide
- Bifunctional purine biosynthesis protein ade10 (EC 2.1.2.3, 3.5.4.10), 1 protein: (6R)-10-formyltetrahydrofolate + 5-amino-1-(5-phospho-beta-D-ribosyl)imidazole-4-carboxamide = 5-formamido-1-(5-phospho-D-ribosyl)imidazole-4-carboxamide + (6S)-5,6,7,8-tetrahydrofolate; IMP + H2O = 5-formamido-1-(5-phospho-D-ribosyl)imidazole-4-carboxamide
- Bifunctional purine biosynthesis protein ADE17 (EC 2.1.2.3, 3.5.4.10), 1 protein: (6R)-10-formyltetrahydrofolate + 5-amino-1-(5-phospho-beta-D-ribosyl)imidazole-4-carboxamide = 5-formamido-1-(5-phospho-D-ribosyl)imidazole-4-carboxamide + (6S)-5,6,7,8-tetrahydrofolate; IMP + H2O = 5-formamido-1-(5-phospho-D-ribosyl)imidazole-4-carboxamide

Sub-pathway: 5-formamido-1-(5-phospho-D-ribosyl)imidazole-4-carboxamide from 5-amino-1-(5-phospho-D-ribosyl)imidazole-4-carboxamide (formate route)
Step 1 of 1:
- 5-formaminoimidazole-4-carboxamide-1-(beta)-D-ribofuranosyl 5'-monophosphate synthetase (EC 6.3.4.23), 35 proteins: 5-amino-1-(5-phospho-beta-D-ribosyl)imidazole-4-carboxamide + formate + ATP = 5-formamido-1-(5-phospho-D-ribosyl)imidazole-4-carboxamide + ADP + phosphate
- 5-formaminoimidazole-4-carboxamide-1-(beta)-D-ribofuranosyl 5'-monophosphate synthetase 1 (EC 6.3.4.23), 1 protein: 5-amino-1-(5-phospho-beta-D-ribosyl)imidazole-4-carboxamide + formate + ATP = 5-formamido-1-(5-phospho-D-ribosyl)imidazole-4-carboxamide + ADP + phosphate
- 5-formaminoimidazole-4-carboxamide-1-(beta)-D-ribofuranosyl 5'-monophosphate synthetase 2 (EC 6.3.4.23), 1 protein: 5-amino-1-(5-phospho-beta-D-ribosyl)imidazole-4-carboxamide + formate + ATP = 5-formamido-1-(5-phospho-D-ribosyl)imidazole-4-carboxamide + ADP + phosphate

Sub-pathway: IMP from 5-formamido-1-(5-phospho-D-ribosyl)imidazole-4-carboxamide
Step 1 of 1:
- Bifunctional purine biosynthesis protein PurH (EC 2.1.2.3, 3.5.4.10), 461 proteins: (6R)-10-formyltetrahydrofolate + 5-amino-1-(5-phospho-beta-D-ribosyl)imidazole-4-carboxamide = 5-formamido-1-(5-phospho-D-ribosyl)imidazole-4-carboxamide + (6S)-5,6,7,8-tetrahydrofolate; IMP + H2O = 5-formamido-1-(5-phospho-D-ribosyl)imidazole-4-carboxamide
- IMP cyclohydrolase (EC 3.5.4.10), 20 proteins: IMP + H2O = 5-formamido-1-(5-phospho-D-ribosyl)imidazole-4-carboxamide
- Bifunctional purine biosynthesis protein ATIC (EC 2.1.2.3, 3.5.4.10), 6 proteins: (6R)-10-formyltetrahydrofolate + 5-amino-1-(5-phospho-beta-D-ribosyl)imidazole-4-carboxamide = 5-formamido-1-(5-phospho-D-ribosyl)imidazole-4-carboxamide + (6S)-5,6,7,8-tetrahydrofolate; 10-formyldihydrofolate + 5-amino-1-(5-phospho-beta-D-ribosyl)imidazole-4-carboxamide = 5-formamido-1-(5-phospho-D-ribosyl)imidazole-4-carboxamide + 7,8-dihydrofolate; IMP + H2O = 5-formamido-1-(5-phospho-D-ribosyl)imidazole-4-carboxamide
- Bifunctional purine biosynthesis protein ADE16 (EC 2.1.2.3, 3.5.4.10), 2 proteins: (6R)-10-formyltetrahydrofolate + 5-amino-1-(5-phospho-beta-D-ribosyl)imidazole-4-carboxamide = 5-formamido-1-(5-phospho-D-ribosyl)imidazole-4-carboxamide + (6S)-5,6,7,8-tetrahydrofolate; IMP + H2O = 5-formamido-1-(5-phospho-D-ribosyl)imidazole-4-carboxamide
- Bifunctional purine biosynthesis protein purH (EC 2.1.2.3, 3.5.4.10), 1 protein: (6R)-10-formyltetrahydrofolate + 5-amino-1-(5-phospho-beta-D-ribosyl)imidazole-4-carboxamide = 5-formamido-1-(5-phospho-D-ribosyl)imidazole-4-carboxamide + (6S)-5,6,7,8-tetrahydrofolate; IMP + H2O = 5-formamido-1-(5-phospho-D-ribosyl)imidazole-4-carboxamide
- Bifunctional purine biosynthesis protein ade10 (EC 2.1.2.3, 3.5.4.10), 1 protein: (6R)-10-formyltetrahydrofolate + 5-amino-1-(5-phospho-beta-D-ribosyl)imidazole-4-carboxamide = 5-formamido-1-(5-phospho-D-ribosyl)imidazole-4-carboxamide + (6S)-5,6,7,8-tetrahydrofolate; IMP + H2O = 5-formamido-1-(5-phospho-D-ribosyl)imidazole-4-carboxamide
- Bifunctional purine biosynthesis protein ADE17 (EC 2.1.2.3, 3.5.4.10), 1 protein: (6R)-10-formyltetrahydrofolate + 5-amino-1-(5-phospho-beta-D-ribosyl)imidazole-4-carboxamide = 5-formamido-1-(5-phospho-D-ribosyl)imidazole-4-carboxamide + (6S)-5,6,7,8-tetrahydrofolate; IMP + H2O = 5-formamido-1-(5-phospho-D-ribosyl)imidazole-4-carboxamide

Sub-pathway: formate from 10-formyl-5,6,7,8-tetrahydrofolate
Step 1 of 1:
- Formyltetrahydrofolate deformylase (EC 3.5.1.10), 10 proteins: (6R)-10-formyltetrahydrofolate + H2O = (6S)-5,6,7,8-tetrahydrofolate + formate + H(+)

Pathway: IMP biosynthesis via de novo pathway (purine metabolism).
